Operon: Mannitol Uptake Inactivation II (SMP0002234, PW002302)

Organism: Escherichia coli
Category: Protein

Reactions and transport:
1. 2 DNA-binding protein Fis (fis) => 2 DNA-binding protein Fis (fis) (the change is not specified)

Proteins:
DNA-binding protein Fis (fis, P0A6R3)

Description:
The mannitol uptake operon is a bicistronic operon consisting of the genes mtlA and mtlD. The transcription of this operon is activated by the binding of CRP-cAMP DNA-binding transcriptional dual regulator to either : -261.5, -219.5, -175.5, -102.5 or -58.5. The transcription of this operon is repressed by either the binding of Cra (Cra DNA-binding transcriptional dual regulator) to -22.5 or the binding of Fis DNA-binding transcriptional dual regulator to the 137 bp site.